Synthetic pathway and structure of GABAergic neurosteroids
Progesterone- and deoxycorticosterone-derived GABAergic neurosteroids induce itch-related scratching behavior in mouse model of atopic dermatitis. Rina Tanaka, et al. Naunyn Schmiedebergs Arch Pharmacol. 2025 Jun 2;398(12). PMC12678466, F1

Synthetic pathway and structure of GABAergic neurosteroids. Progesterone (PROG), deoxycorticosterone (DOC), and testosterone (TESTO) are metabolized by 5α-reductase or 5β-reductase into their intermediates, which are then metabolized by 3α-hydroxysteroid dehydrogenase (3α-HSD), respectively, into the following neurosteroids (indicated in light blue): 3α,5α-tetrahydroprogesterone (3α,5α-THPROG or allopregnanolone, Allo-P), 3α,5β-THPROG (prognanolone, P), 3α,5α-tetrahydrodeoxycorticosterone (3α,5α-THDOC or Allo-THDOC), 3α,5β-THDOC (THDOC), and 3α,5α-androstanediol (5α-Adiol). These neurosteroids possess a common C3α-OH steroid structure essential for the action of GABAA receptors
